# Alpelisib (JAN/USAN/INN)
KEGG drug D11011
Also called: Piqray (TN)

## Properties
  Formula: C19H22F3N5O2S
  Exact mass: 441.1446
  Mol weight: 441.47

## Efficacy
  Antineoplastic, Phosphatidylinositol 3-kinase inhibitor

## Diseases
  Breast cancer (HR-positive, HER2-negative, PIK3CA-mutated)

## Targets
  PIK3CA* [HSA_VAR:5290v1]

## Pathways of the targets
  PI3K-Akt signaling pathway (hsa04151)
  Pathways in cancer (hsa05200)
  Breast cancer (hsa05224)

## Networks
  Breast cancer (nt06270)

## Class
  Antineoplastic
  DG03139  PI3K inhibitor

## Classification
  Anatomical Therapeutic Chemical (ATC) classification > L ANTINEOPLASTIC AND IMMUNOMODULATING AGENTS > L01 ANTINEOPLASTIC AGENTS > L01E PROTEIN KINASE INHIBITORS > L01EM Phosphatidylinositol-3-kinase (Pi3K) inhibitors > L01EM03 Alpelisib
  USP drug classification > Antineoplastics > Molecular Target Inhibitors > Phosphatidylinositol-3-Kinase (PI3K) Inhibitors > Alpelisib
  Drug groups > Antineoplastic > DG03139  PI3K inhibitor
  Target-based classification of drugs > Enzymes > Transferases (EC2) > Phosphotransferase > PIK3CA* [HSA_VAR:5290v1]
  New drug approvals in the USA [br08319.html] > New molecular entities and new therapeutic biological products
  New drug approvals in Europe [br08329.html] > European public assessment reports (EPAR) authorised medicine
  New drug approvals in the USA, Europe and Japan [br08328.html] > Approval dates by FDA, EMA and PMDA
  Pharmacogenomic biomarkers [br08341.html] > Somatic variations in targeted cancer therapies

## Comment
  ATC code: L01EM03
  Product: D11011<US>

## Cross-references
  CAS: 1217486-61-7
  PubChem: 346930789
  PDB-CCD: 1LT[PDBj]
